EC 2.3.1.57: diamine N-acetyltransferase

Reaction catalysed:
- an alkane-alpha,omega-diamine + acetyl-CoA = an N-acetylalkane-alpha,omega-diamine + CoA + H(+)
Other names: acetyl-coenzyme A-1,4-diaminobutane N-acetyltransferase; diamine acetyltransferase; putrescine (diamine)-acetylating enzyme; putrescine acetylase; putrescine acetyltransferase; putrescine N-acetyltransferase; spermidine acetyltransferase; spermidine N(1)-acetyltransferase
Comments:
- Acts on 1,3-diaminopropane, 1,5-diaminopentane, putrescine, spermidine (forming N(1)- and N(8)-acetylspermidine), spermine, N(1)-acetylspermidine and N(8)-acetylspermidine.
Class: Transferases (EC 2.-.-.-) > Acyltransferases (EC 2.3.-.-) > Transferring groups other than amino-acyl groups (EC 2.3.1.-)
Rhea reactions: an alkane-alpha,omega-diamine + acetyl-CoA = an N-acetylalkane-alpha,omega-diamine + CoA + H(+) (RHEA:11116); spermidine + acetyl-CoA = N(1)-acetylspermidine + CoA + H(+) (RHEA:28150); spermidine + acetyl-CoA = N(8)-acetylspermidine + CoA + H(+) (RHEA:28270); spermine + acetyl-CoA = N(1)-acetylspermine + CoA + H(+) (RHEA:33099)
Pathways recorded on its proteins:
- Amine and polyamine degradation; putrescine degradation; N-acetylputrescine from putrescine (9)
- Amine and polyamine degradation; spermine degradation (6)
- Amine and polyamine degradation; spermidine degradation (5)

Swiss-Prot proteins (25 in 18 organisms):
- Bacillus subtilis (strain 168): bltD (P39909), paiA (P21340)
- Bacillus subtilis subsp. natto (strain BEST195): bltD (D4FZ53)
- Bos taurus (Bovine): SAT1 (Q3T0Q0), SAT2 (Q7PCJ8)
- Cricetulus griseus (Chinese hamster) (Cricetulus barabensis griseus): SAT1 (Q9JHW6)
- Cryptosporidium parvum (strain Iowa II): SSAT (Q5CPU3)
- Danio rerio (Zebrafish) (Brachydanio rerio): kat2b (Q1LUC3)
- Escherichia coli (strain K12): speG (P0A951)
- Escherichia coli O157:H7: speG (P0A952)
- Gallus gallus (Chicken): SAT1 (Q8AXL1)
- Homo sapiens (Human): KAT2B (Q92831), SAT1 (P21673), SAT2 (Q96F10)
- Mesocricetus auratus (Golden hamster): SAT1 (Q01612)
- Mus musculus (Mouse): Kat2b (Q9JHD1), Sat1 (P48026), Sat2 (Q6P8J2)
- Mus saxicola (Elliot's brown spiny mouse) (Rock-loving mouse): Sat1 (P49431)
- Paramecium bursaria Chlorella virus 1 (PBCV-1): A654L (O41136)
- Sus scrofa (Pig): SAT1 (Q28999), SAT2 (Q7PCJ9)
- Thermoplasma acidophilum (strain ATCC 25905 / DSM 1728 / JCM 9062 / NBRC 15155 / AMRC-C165): paiA (Q9HL57)
- Vibrio cholerae serotype O1 (strain ATCC 39315 / El Tor Inaba N16961): speG (Q9KL03)
- Wigglesworthia glossinidia brevipalpis: speG (P0DKR8)
